# probable ATP-binding component of ABC transporter (PA3514)

Organism: Pseudomonas aeruginosa PAO1
Location: Cytoplasmic Membrane
Specific function: ATP binding, ATPase activity